SFPQ: pathway-derived functional interactions
Reactome functional interaction network. Organism: Homo sapiens.

- SFPQ is acted on by [catalysis] PTK6.
- SFPQ is acted on by [expression control] FOS, GTF2B, NFYA, NFYB, SP1.
- SFPQ is functionally linked, without direction, to [predicted, same complex, shared input] NONO.
- SFPQ is functionally linked, without direction, to [same complex, shared input] MATR3.